2-hydroxy-5-methyl-6-oxohexa-2,4-dienoate (cpd25418) in ModelSEED biochemistry

formula C7H7O4, charge -1, mass 156.0; SMILES C/C(C=O)=C\C=C(/O)C(=O)[O-]; InChIKey ADNFTGVUUFRKSK-JGJYBARTSA-M

Synonyms: (2Z,4E)-2-hydroxy-5-methyl-6-oxohexa-2,4-dienoate

MetaCyc CPD-8781

Formed in:
- O2 + 4-Methylcatechol => H+ + 2-hydroxy-5-methyl-6-oxohexa-2,4-dienoate (rxn21500, EC 1.13.11.2)
- O2 + 3-Methylcatechol => H+ + 2-hydroxy-5-methyl-6-oxohexa-2,4-dienoate (rxn42937)
Consumed in:
- H2O + 2-hydroxy-5-methyl-6-oxohexa-2,4-dienoate => Acetate + H+ + (2Z)-2-hydroxypenta-2,4-dienoate (rxn45338)
- H2O + 2-hydroxy-5-methyl-6-oxohexa-2,4-dienoate => Formate + H+ + (2Z)-2-hydroxyhexa-2,5-dienoate (rxn59925)